# ent-kaurene oxidase
KEGG ortholog K21292
Symbol: CYP503
EC: 1.14.14.86

Reactions catalysed:
* ent-Kaurene + [Reduced NADPH---hemoprotein reductase] + Oxygen <=> Kaur-16-en-18-ol + [Oxidized NADPH---hemoprotein reductase] + H2O (R06291)
* Kaur-16-en-18-ol + [Reduced NADPH---hemoprotein reductase] + Oxygen <=> Kaur-16-en-18-al + [Oxidized NADPH---hemoprotein reductase] + 2 H2O (R06292)
* Kaur-16-en-18-al + [Reduced NADPH---hemoprotein reductase] + Oxygen <=> Kaur-16-en-18-oic acid + [Oxidized NADPH---hemoprotein reductase] + H2O (R06293)
* ent-Kaurene + 3 [Reduced NADPH---hemoprotein reductase] + 3 Oxygen <=> Kaur-16-en-18-oic acid + 3 [Oxidized NADPH---hemoprotein reductase] + 4 H2O (R10066)

Pathways:
* Diterpenoid biosynthesis (map00904)
* Metabolic pathways (map01100)
* Biosynthesis of secondary metabolites (map01110)

Modules:
* Gibberellin A1 biosynthesis, GGPP => GA1 (M00929)

Functional classification:
* KEGG Orthology (KO) > Brite Hierarchies > Protein families: metabolism > Cytochrome P450
* Enzymes > 1. Oxidoreductases > 1.14  Acting on paired donors, with incorporation or reduction of molecular oxygen > 1.14.14  With reduced flavin or flavoprotein as one donor, and incorporation of one atom of oxygen into the other donor > 1.14.14.86  ent-kaurene monooxygenase
* Cytochrome P450 > Cytochrome P450, fungi type > CYP503 family

Cross-references:
* COG: COG2124
* GO: 0052615

References:
* Tudzynski B et al. The P450-4 gene of Gibberella fujikuroi encodes ent-kaurene oxidase in the gibberellin biosynthesis pathway. Appl Environ Microbiol 67:3514-22 (2001) PMID:11472927 [CYP503A1]
